Data on one enzyme class from the literature (BRENDA)

Natural substrates and products:
- glycerol + O2 -> glyceraldehyde + H2O2; Aspergillus japonicus [Uwajima 1984]
- glycerol + O2 -> glyceraldehyde + H2O2 (17% activity compared to methanol); Phanerodontia chrysosporium [Linke 2014]

Substrates and products:
- no activity with glycerol 3-phosphate, methanol, ethanol, and polyvinyl alcohol; Aspergillus japonicus, Aspergillus japonicus AT 008 [Uwajima 1984]
- the enzyme does not oxidize 1,2-propanediol, 1,3-butanediol, glyceraldehyde, glycero-3-phosphate, 3-phosphoglyceric acid, methanol, ethanol, n-propanol, iso-propanol, n-butanol, ethylene glycol, D-glucose, D-galactose, and phenol; Penicillium sp., Penicillium sp. TS-622 [Lin 1996]
- 1,3-butanediol + O2 -> ?; Aspergillus japonicus, Aspergillus japonicus AT 008 [Uwajima 1984]
- 1,3-propanediol + O2 -> ?; Aspergillus japonicus [Uwajima 1984]
- 1,4-butanediol + O2 -> ?; Aspergillus japonicus, Aspergillus japonicus AT 008 [Uwajima 1984]
- D-fructose + O2 -> ? (slight oxidation activity); Aspergillus japonicus, Aspergillus japonicus AT 008 [Uwajima 1984]
- D-galactose + O2 -> ? (slight oxidation activity); Aspergillus japonicus, Aspergillus japonicus AT 008 [Uwajima 1984]
- dihydroxyacetone + O2 -> 3-hydroxy-2-oxopropanal + H2O2 (132% activity compared to glycerol); Penicillium sp., Penicillium sp. TS-622 [Lin 1996]
- dihydroxyacetone + O2 -> 3-hydroxy-2-oxopropanal + H2O2 (58.8% activity compared to glycerol); Aspergillus japonicus [Uwajima 1984]
- glycerol + O2 -> glyceraldehyde + H2O2 (100% activity); Penicillium sp., Penicillium sp. TS-622 [Lin 1996]

Cofactors:
- heme; Penicillium sp. [Lin 1996]
- protoheme IX (the enzyme contains 0.94 mol of heme per mol of enzyme); Aspergillus japonicus [Uwajima 1984]

Metals and ions:
- not influenced by Co2+, Mn2+, Mg2+, Pb2+, Ca2+, and Cd2+; Penicillium sp. [Lin 1996]
- the enzyme does not contain molybdenum and manganese; Aspergillus japonicus [Uwajima 1984]
- Co2+ (contains 2 atoms of copper per mol of enzyme); Aspergillus japonicus [Uwajima 1984]
- Cu2+ (15% increase of activity in the presence of 1 mM Cu2+); Penicillium sp. [Lin 1996]
- Fe3+ (10% increase of activity in the presence of 1 mM Fe3+); Penicillium sp. [Lin 1996]
- Mg2+ (activates); Aspergillus japonicus [Uwajima 1984]
- Mn2+ (activates); Aspergillus japonicus [Uwajima 1984]
- Ni2+ (activates); Aspergillus japonicus [Uwajima 1984]
- Zn2+ (15% increase of activity in the presence of 1 mM Zn2+); Penicillium sp. [Lin 1996]
- Zn2+ (contains 0.76 atoms of zinc per mol of enzyme. Zn2+ is the most effective cation with activation being 2.3fold at a concentration of 1.0 mM); Aspergillus japonicus [Uwajima 1984]

Activators (+):
- Borate (exposure of the enzyme to borate buffer of pH 10.0 results in activation of the enzyme); Aspergillus japonicus [Uwajima 1984]

Inhibitors (-):
- EDTA, phenylglycoxyl, iodoacetic acid, and o-phenanthroline do not show significant inhibitory effects on the enzyme activity; Penicillium sp. [Lin 1996]
- 2-mercaptoethanol (25% inhibition at 0.01 mM); Aspergillus japonicus [Uwajima 1984]
- 8-hydroxyquinoline (7.9% inhibition at 1 mM); Aspergillus japonicus [Uwajima 1984]
- Chloramine T (60% inhibition at 1 mM); Penicillium sp. [Lin 1996]
- diethyldithiocarbamate (40.1% inhibition at 1 mM); Aspergillus japonicus [Uwajima 1984]
- dimercapto-1-propanol (56.3% inhibition at 0.01 mM); Aspergillus japonicus [Uwajima 1984]
- dithiothreitol (26.5% inhibition at 0.01 mM); Aspergillus japonicus [Uwajima 1984]
- ethyl xanthate (27.1% inhibition at 0.1 mM); Aspergillus japonicus [Uwajima 1984]
- Hg2+ (60% inhibition at 1 mM); Penicillium sp. [Lin 1996]
- hydroxylamine (87% inhibition at 1 mM); Penicillium sp. [Lin 1996]
- KCN (complete inhibition at 1 mM); Penicillium sp. [Lin 1996]
- L-ascorbic acid (31.2% inhibition at 0.1 mM); Aspergillus japonicus [Uwajima 1984]
- L-cysteine (12.2% inhibition at 0.1 mM); Aspergillus japonicus [Uwajima 1984]
- NaN3 (complete inhibition at 1 mM); Penicillium sp. [Lin 1996]
- reduced glutathione (40.8% inhibition at 0.1 mM); Aspergillus japonicus [Uwajima 1984]
- Salicylaldoxime (11.2% inhibition at 1 mM); Aspergillus japonicus [Uwajima 1984]
- sodium sulfite (46.2% inhibition at 0.1 mM); Aspergillus japonicus [Uwajima 1984]
- Tetranitromethane (46% inhibition at 1 mM); Penicillium sp. [Lin 1996]

Ki:
- 0.012 mM for dimercapto-1-propanol (at pH 7.0 and 37°C); Aspergillus japonicus [Uwajima 1984]

KM:
- 1.9 mM for glycerol (at pH 9.0 and 50°C); Phanerodontia chrysosporium [Linke 2014]

Specific activity:
- 1.7 µmol/min/mg (crude extract, at pH 7.0 and 30°C); Penicillium sp. [Lin 1996]
- 66.7 µmol/min/mg (after 39.2fold purification, at pH 7.0 and 30°C); Penicillium sp. [Lin 1996]

Localisation:
- cell surface; Penicillium sp. [Lin 1996]

Source tissue:
- culture condition:lactate-grown cell; Phanerodontia chrysosporium [Linke 2014]
- mycelium; Penicillium sp. [Lin 1996]

Subunits:
- homodimer (2 * 75000, SDS-PAGE); Phanerodontia chrysosporium [Linke 2014]

Molecular weight:
- 400000 Da (gel filtration); Penicillium sp. [Lin 1996]
- 400000 Da (sedimentation equilibrium method); Aspergillus japonicus [Uwajima 1984]
- 75000 Da (2 * 75000, SDS-PAGE); Phanerodontia chrysosporium [Linke 2014]

pH optimum:
- 6.5-7; Penicillium sp. [Lin 1996]
- 7; Aspergillus japonicus [Uwajima 1984]
- 9; Phanerodontia chrysosporium [Linke 2014]

pH range:
- 7-10 (more than 60% activity between pH 7.0 and 10.0); Phanerodontia chrysosporium [Linke 2014]

Temperature optimum:
- 45 °C; Penicillium sp. [Lin 1996]
- 50 °C; Phanerodontia chrysosporium [Linke 2014]

pI:
- 5.4 (isoelectric focusing); Phanerodontia chrysosporium [Linke 2014]

pH stability:
- 5.5-6.5 (the enzyme is stable in the pH range from 5.5 to 6.5); Penicillium sp. [Lin 1996]

Thermal stability:
- 20-60 °C (after 1 h of incubation, the enzyme is relatively stable from 20 to 40°C and loses most of its activity over 50°C); Penicillium sp. [Lin 1996]
- 45-50 °C (the enzyme is stable up to 45°C and loses about 40% of activity at 50°C in 50 mM TES buffer, pH 7.0); Aspergillus japonicus [Uwajima 1984]

Storage:
- 5°C, activated enzyme at pH 8.0-10.0, 1 week, no loss of activity; Aspergillus japonicus [Uwajima 1984]

Purification:
- ammonium sulfate fractionation, Sephadex G-100 gel filtration, Fractogel DEAE-650M column chromatography, Toyopearl phenyl-650M column chromatography, and Ultrogel hydroxyapatite column chromatography; Penicillium sp. [Lin 1996]
- DEAE-Sephadex A-25 column chromatography, hydroxylapatite column chromatography, and Sephadex G-200 gel filtration; Aspergillus japonicus [Uwajima 1984]
- Superdex 75 gel filtration; Phanerodontia chrysosporium [Linke 2014]

Enzyme: EC 1.1.3.B4: glycerol oxidase.
Protein:
- Penicillium sp., Penicillium sp. TS-622, Aspergillus japonicus, Aspergillus japonicus AT 008 [Lin 1996, Uwajima 1984]
- aox1 (T2M2J4); Phanerodontia chrysosporium [Linke 2014]

References:
[Lin 1996] Lin, S.F.; Chiou, C.M.; Tsai, Y.C. Purification and characterization of a glycerol oxidase from Penicillium sp. TS-622 (1996), Enzyme Microb. Technol., 18, 383-387.
[Linke 2014] Linke, D.; Lehnert, N.; Nimtz, M.; Berger, R.G. An alcohol oxidase of Phanerochaete chrysosporium with a distinct glycerol oxidase activity (2014), Enzyme Microb. Technol., 61-62, 7-12.
[Uwajima 1984] Uwajima, T.; Shimizu, Y.; Terada, O. Glycerol oxidase, a novel copper hemoprotein from Aspergillus japonicus. Molecular and catalytic properties of the enzyme and its application to the analysis of serum triglycerides (1984), J. Biol. Chem., 259, 2748-2753.